Relations of Homo sapiens SPOPL in Comparative Toxicogenomics Database, through Pathway Commons
This database curates links between chemicals and genes. Its gene-to-gene pairs are inferred by rule, often only because both genes are linked to the same chemical, so the cited papers may not show a direct effect.

SPOPL has its state changed by AQP7 [PMID 11972053, 32406909]; AQP9 [PMID 11972053, 19341753, 32406909]; AS3MT [PMID 28537708, 32406909]; CTSL [PMID 23968587, 32406909]; GSTO1 [PMID 16930657, 32406909]; PNP [PMID 12928150, 19248796, 32406909]; SLCO1B1 [PMID 16479312, 32406909].
SPOPL is affected by 2,2',5,5'-tetrachlorobiphenyl [PMID 36804509]; Lactic Acid [PMID 30851411]; Resveratrol [PMID 23557933]; aflatoxin B1 [PMID 27153756]; all-trans-retinoic acid [PMID 33167477]; amiodarone [PMID 19774075]; aristolochic acid A [PMID 33212167]; arsenite(3-) [PMID 32406909]; benzo[a]pyrene [PMID 22316170, 27901495]; benzo[a]pyrene diol epoxide I [PMID 26238291]; bisphenol A [PMID 31601247]; butanal [PMID 26079696]; copper(II) sulfate [PMID 19549813]; deguelin [PMID 33512557]; fulvestrant [PMID 31601247]; leflunomide [PMID 28988120]; methylmercury chloride [PMID 28001369]; rotenone [PMID 33512557]; valproic acid [PMID 25979313].
SPOPL is in a complex with G3BP1.